Pathway figure: Emerging Roles on Immunological Effect of Indoleamine 2,3-Dioxygenase in Liver Injuries
Paper: Emerging Roles on Immunological Effect of Indoleamine 2,3-Dioxygenase in Liver Injuries. Lingyan Xu, et al. Front Med (Lausanne). 2021;8:756435. PMC8636938, F2
Automatic matches of the figure's words to Homo sapiens gene names (unchecked): MTOR, AHR, NDUFA13

Caption: Overview of immune regulation pathways induced by IDO enzyme in humans. At the transcriptional level, IDO enzyme is expressed by various cells of the immune system and activated by cytokines and other immunomodulatory molecules such as TNF-α, IL-6, and IFN-γ. On the one hand, IDO activity results in decreasing available Trp level, which activates the GCN2 kinase pathway and inhibits the mTOR pathway, leading to the reduced number of antigen-specific T cells. On the other hand, increasing Kyn level and KP metabolite concentrations induced by IDO activate AHR pathway, leading to the increased number of regulatory T cell. The results of these signal pathways contribute to the apoptosis of effector T cells and proliferation regulatory T cells. IFNs, interferons; ILs, interleukins; TNFs, tumor necrosis factors; IDO, Indoleamine 2,3-dioxygenase; HCC, hepatocellular carcinoma; Trp, tryptophan; Kyn, kynurenine; GCN2, general control non-depressible; AHR, aryl hydrocarbon receptor; mTOR, mammalian target of rapamycin.
